Effects of melatonin on the metabolites that were involved in the carbon metabolic pathway
Comparative physiological, metabolomic, and transcriptomic analyses reveal mechanisms of improved abiotic stress resistance in bermudagrass [Cynodon dactylon (L). Pers.] by exogenous melatonin. Haitao Shi, et al. J Exp Bot. 2015 Feb;66(3):681-694. PMC4321537, F6

The effects of melatonin on the metabolites that were involved in the carbon metabolic pathway. (A) Assignment of the 18 metabolites from 54 assayed metabolites to the carbon metabolic pathway. The concentrations of these 18 metabolites are shown in Supplementary Table S2 at JXB online. (B) Effect of exogenous melatonin treatment on primary metabolism in bermudagrass. Transcripts participating in the same pathway or homologues are represented by a set of closely connected cubes, and the 2-based logarithm of fold change value (log2FC) is denoted. (This figure is available in colour at JXB online.)
